Reaction: 1,1-Dichloro-2,2-bis(4-chlorophenyl)ethylene <-> Cl- + 1-Chloro-2,2-bis(4'-chlorophenyl)ethylene (SABIO-RK)